Possible Drosophila melanogaster genes, matched automatically to the figure's text: rho, abd-A, exd, hth
Possible Homo sapiens genes, matched automatically to the figure's text: EGF, EGFR, RHO, PAX2, BAD
Possible Mus musculus genes, matched automatically to the figure's text: Egf, Egfr, Rho, Pax2, Bad, oe

Caption: Schematic representation of the Hox-dependent initiation and potentiation of the EGF signal. An Abd-A/Hth/Exd complex together with the Drosophila Pax2 transcription factor activates rhomboid gene expression through direct binding of the RhoBAD enhancer to promote the cleavage and secretion of the Spitz EGF ligand. The secreted EGF ligand (sSpitz) binds the EGFR of neighboring cells and thereby activates a kinase signaling pathway to activate PntP2. PntP2 subsequently activates the PntP1OE enhancer to induce pntP1 expression. Once expressed, PntP1 can also regulate PntP1OE to form a positive autoregulatory loop. The Abd-A Hox complex also contributes to the potentiation of the EGF signal via the direct activation of the PntP1OE enhancer.
Paper: A Hox complex activates and potentiates the Epidermal Growth Factor signaling pathway to specify Drosophila oenocytes. Guolun Wang, et al. PLoS Genet. 2017 Jul;13(7):e1006910. PMC5536354, F7
Pathway figure: Hox complex activates and potentiates the Epidermal Growth Factor signaling pathway to specify Drosophila oenocytes
